Model illustrating how glucose and ethylene signaling regulates sink root growth of Arabidopsis plants by controlling sucrose phloem loading
Long-distance transport of sucrose in source leaves promotes sink root growth by the EIN3-SUC2 module. Chen Tong, et al. PLoS Genet. 2022 Sep;18(9):e1010424. PMC9529141, F7

Sink root growth is promoted by the glucose signaling-HXK1-EIN3-SUC2 pathway, whereas sink root growth is inhibited by the ethylene signaling-EIN3-SUC2 pathway. The ethylene-EIN3 is ethylene canonical signal transduction pathway, which comprises the ethylene receptors ETR1, CTR1, EIN2, EIN3, and EIL1. The HXK1-EIN3 comprises that the regulation is via regulation of ubiquitination and proteolysis. Arrows and bars represent positive and negative regulation, respectively.
